Curated chemical-gene interactions, Comparative Toxicogenomics Database (part 2 of 2)
Organism: Mus musculus

- 2-(4-morpholinyl)-8-phenyl-4H-1-benzopyran-4-one inhibits the reaction [the compound results in increased phosphorylation of MAPK1 protein] (PMID 26089345)
- 2-(4-morpholinyl)-8-phenyl-4H-1-benzopyran-4-one inhibits the reaction [the compound results in increased phosphorylation of MAPK3 protein] (PMID 26089345)
- pyrazolanthrone inhibits the reaction [the compound results in increased phosphorylation of MAPK8 protein] (PMID 33075463)
- pyrazolanthrone inhibits the reaction [the compound results in increased phosphorylation of MAPK9 protein] (PMID 33075463)
- 4-aminobenzoyl-glycyl-prolyl-leucyl-alanine hydroxamic acid inhibits the reaction [the compound results in increased expression of MMP9 mRNA] (PMID 15131573)
- 4-aminobenzoyl-glycyl-prolyl-leucyl-alanine hydroxamic acid inhibits the reaction [the compound results in increased expression of MMP9 protein] (PMID 15131573)
- Doxycycline inhibits the reaction [the compound results in increased expression of MMP9 mRNA] (PMID 15131573)
- Doxycycline inhibits the reaction [the compound results in increased expression of MMP9 protein] (PMID 15131573)
- epigallocatechin gallate inhibits the reaction [the compound results in increased expression of and results in increased activity of MMP9 protein] (PMID 16516891)
- epigallocatechin gallate inhibits the reaction [the compound results in increased expression of MMP9 mRNA] (PMID 16516891)
- the compound results in increased expression of and results in increased activity of MMP9 protein (PMID 16516891)
- N-(1,2,3,5,6,7-hexahydro-S-indacen-4-ylcarbamoyl)-4-(2-hydroxy-2-propanyl)-2-furansulfonamide inhibits the reaction [the compound results in increased activity of NLRP3 protein] (PMID 31070765)
- the compound results in increased expression of and results in increased activity of NLRP3 protein (PMID 31070765)
- IC 87114 inhibits the reaction [the compound results in increased expression of PIK3CD protein] (PMID 33711354)
- N-(1-(7-fluoro-2-(pyridin-2-yl)quinolin-3-yl)ethyl)-9H-purin-6-amine inhibits the reaction [the compound results in increased expression of PIK3CD protein] (PMID 33711354)
- IC 87114 inhibits the reaction [the compound results in increased expression of PIK3CG protein] (PMID 33711354)
- N-(1-(7-fluoro-2-(pyridin-2-yl)quinolin-3-yl)ethyl)-9H-purin-6-amine inhibits the reaction [the compound results in increased expression of PIK3CG protein] (PMID 33711354)
- Pioglitazone promotes the reaction [the compound results in increased localization of PPARG protein] (PMID 17015710)
- PPARG protein affects the reaction [the compound results in increased expression of TGFB1 protein] (PMID 17015710)
- PPARG protein affects the reaction [the compound results in increased expression of VCAM1 protein] (PMID 17015710)
- PPARG protein affects the reaction [the compound results in increased localization of RELA protein] (PMID 17015710)
- Rosiglitazone promotes the reaction [the compound results in increased localization of PPARG protein] (PMID 17015710)
- PTEN protein inhibits the reaction [the compound results in increased expression of RELA protein] (PMID 17982072)
- the compound results in decreased expression of and results in decreased activity of PTEN protein (PMID 17982072)
- 2-(4-morpholinyl)-8-phenyl-4H-1-benzopyran-4-one inhibits the reaction [the compound results in increased expression of RELA protein] (PMID 17982072)
- Pioglitazone inhibits the reaction [the compound results in increased localization of RELA protein] (PMID 17015710)
- Rosiglitazone inhibits the reaction [the compound results in increased localization of RELA protein] (PMID 17015710)
- Wortmannin inhibits the reaction [the compound results in increased expression of RELA protein] (PMID 17982072)
- TSLP protein affects the reaction [the compound results in increased expression of RORC mRNA alternative form] (PMID 31577921)
- FPS-ZM1 inhibits the reaction [the compound results in increased phosphorylation of SRC protein] (PMID 30261222)
- the compound results in increased expression of and results in increased phosphorylation of STAT5A protein (PMID 28329851)
- TSLP protein alternative form inhibits the reaction [the compound results in increased expression of and results in increased phosphorylation of STAT5A protein] (PMID 28329851)
- the compound results in increased expression of and results in increased phosphorylation of STAT5B protein (PMID 28329851)
- TSLP protein alternative form inhibits the reaction [the compound results in increased expression of and results in increased phosphorylation of STAT5B protein] (PMID 28329851)
- BAY 11-7085 inhibits the reaction [the compound results in increased expression of TGFB1 protein] (PMID 17015710)
- Pioglitazone inhibits the reaction [the compound results in increased expression of TGFB1 protein] (PMID 17015710)
- Rosiglitazone inhibits the reaction [the compound results in increased expression of TGFB1 protein] (PMID 17015710)
- 4-aminobenzoyl-glycyl-prolyl-leucyl-alanine hydroxamic acid inhibits the reaction [the compound results in increased expression of TNF mRNA] (PMID 12789230)
- 4-aminobenzoyl-glycyl-prolyl-leucyl-alanine hydroxamic acid inhibits the reaction [the compound results in increased expression of TNF protein] (PMID 12789230)
- bisphenol A promotes the reaction [the compound results in increased expression of and results in increased secretion of TNF protein] (PMID 29846729)
- epigallocatechin gallate inhibits the reaction [the compound results in increased expression of TNF protein] (PMID 16516891)
- TNF protein affects the reaction [the compound results in increased expression of TNF mRNA] (PMID 12356572, 12356572)
- TNF protein affects the reaction [the compound results in increased expression of XCL1 mRNA] (PMID 12356572)
- the compound results in increased expression of and results in increased secretion of TNF protein (PMID 29846729)
- GSK2193874 inhibits the reaction [the compound results in increased expression of TRPV4 protein] (PMID 30517707)
- bisphenol A promotes the reaction [the compound results in increased expression of and results in increased secretion of TSLP protein] (PMID 29846729)
- Estradiol promotes the reaction [the compound results in increased expression of TSLP protein] (PMID 30017638)
- Methoxychlor promotes the reaction [the compound results in increased expression of TSLP protein] (PMID 30017638)
- the compound results in increased expression of and results in increased secretion of TSLP protein (PMID 29846729)
- TSLP protein alternative form inhibits the reaction [the compound results in increased expression of TSLP protein] (PMID 28329851)
- 4-aminobenzoyl-glycyl-prolyl-leucyl-alanine hydroxamic acid inhibits the reaction [the compound results in increased expression of VCAM1 mRNA] (PMID 12789230)
- BAY 11-7085 inhibits the reaction [the compound results in increased expression of VCAM1 protein] (PMID 17015710)
- Pioglitazone inhibits the reaction [the compound results in increased expression of VCAM1 protein] (PMID 17015710)
- Rosiglitazone inhibits the reaction [the compound results in increased expression of VCAM1 protein] (PMID 17015710)

Effects on cell and tissue processes:
- 2-(4-morpholinyl)-8-phenyl-4H-1-benzopyran-4-one inhibits the reaction [the compound results in increased activation of protein kinase B activity], in Bronchi (PMID 25929181)
- the compound results in increased activation of protein kinase B activity, in Bronchi (PMID 25929181)
- [the compound co-treated with nivalenol] affects cytokine production, in Ear, Lymph Nodes (PMID 38616237)
- [[the compound co-treated with nivalenol] affects cytokine production] which results in increased secretion of IL13 protein, in Ear, Lymph Nodes (PMID 38616237)
- [[the compound co-treated with nivalenol] affects cytokine production] which results in increased secretion of IL4 protein, in Ear, Lymph Nodes (PMID 38616237)
- [[the compound co-treated with nivalenol] affects cytokine production] which results in increased secretion of IL5 protein, in Ear, Lymph Nodes (PMID 38616237)
- [the compound co-treated with nivalenol] affects dendritic cell homeostasis, in Ear, Lymph Nodes (PMID 38616237)
- [2,3-bis(4-hydroxyphenyl)-propionitrile co-treated with the compound] results in increased dendritic cell migration, in Lung (PMID 30445053)
- 2-(1,3-dimethyl-2,6-dioxo-1,2,3,6-tetrahydro-7H-purin-7-yl)-N-(4-isopropylphenyl)acetamide inhibits the reaction [the compound results in increased eosinophil extravasation], in Lung, Eosinophils (PMID 30517707)
- GSK2193874 inhibits the reaction [the compound results in increased eosinophil extravasation], in Lung, Eosinophils (PMID 30517707)
- the compound results in increased eosinophil extravasation, in Lung, Eosinophils (PMID 30517707)
- [2,3-bis(4-hydroxyphenyl)-propionitrile co-treated with the compound] results in increased eosinophil migration, in Lung (PMID 30445053)
- [4,4',4''-(4-propyl-((1)H)-pyrazole-1,3,5-triyl) tris-phenol co-treated with the compound] results in increased eosinophil migration, in Lung (PMID 30445053)
- 5-(5-(4-fluoro-2-hydroxyphenyl)furan-2-ylmethylene)thiazolidine-2,4-dione promotes the reaction [the compound results in increased eosinophil migration], in Lung (PMID 33711354)
- 5-quinoxalin-6-ylmethylenethiazolidine-2,4-dione promotes the reaction [the compound results in increased eosinophil migration], in Lung (PMID 33711354)
- AG 1879 inhibits the reaction [the compound results in increased eosinophil migration], in Lung (PMID 30261222)
- FPS-ZM1 inhibits the reaction [the compound results in increased eosinophil migration], in Lung (PMID 30261222)
- IC 87114 inhibits the reaction [the compound results in increased eosinophil migration], in Lung (PMID 33711354)
- N-(1-(7-fluoro-2-(pyridin-2-yl)quinolin-3-yl)ethyl)-9H-purin-6-amine inhibits the reaction [the compound results in increased eosinophil migration], in Lung (PMID 33711354)
- the compound results in increased eosinophil migration, in Lung (PMID 30261222, 33711354)
- 4,4',4''-(4-propyl-((1)H)-pyrazole-1,3,5-triyl) tris-phenol promotes the reaction [the compound results in increased helper T cell chemotaxis], in Ear, Skin (PMID 30017638)
- the compound results in increased helper T cell chemotaxis, in Ear, Skin (PMID 30017638)
- 2-(1,3-dimethyl-2,6-dioxo-1,2,3,6-tetrahydro-7H-purin-7-yl)-N-(4-isopropylphenyl)acetamide inhibits the reaction [the compound results in increased IgE immunoglobulin complex, circulating], in Serum (PMID 30517707)
- GSK2193874 inhibits the reaction [the compound results in increased IgE immunoglobulin complex, circulating], in Serum (PMID 30517707)
- the compound results in increased IgE immunoglobulin complex, circulating, in Serum (PMID 30517707)
- 2-(1,3-dimethyl-2,6-dioxo-1,2,3,6-tetrahydro-7H-purin-7-yl)-N-(4-isopropylphenyl)acetamide inhibits the reaction [the compound results in increased inflammatory response], in Lung (PMID 30517707)
- [2,3-bis(4-hydroxyphenyl)-propionitrile co-treated with the compound] results in increased inflammatory response, in Lung (PMID 30445053)
- [4,4',4''-(4-propyl-((1)H)-pyrazole-1,3,5-triyl) tris-phenol co-treated with the compound] results in increased inflammatory response, in Lung (PMID 30445053)
- [Estradiol co-treated with the compound] results in increased inflammatory response, in Lung (PMID 30445053)
- GSK2193874 inhibits the reaction [the compound results in increased inflammatory response], in Lung (PMID 30517707)
- the compound results in increased inflammatory response, in Lung (PMID 30517707)
- 5-quinoxalin-6-ylmethylenethiazolidine-2,4-dione promotes the reaction [the compound results in increased interleukin-12 production], in Lung (PMID 33711354)
- the compound results in increased interleukin-12 production, in Lung (PMID 33711354)
- 5-(5-(4-fluoro-2-hydroxyphenyl)furan-2-ylmethylene)thiazolidine-2,4-dione promotes the reaction [the compound results in increased leukocyte migration involved in inflammatory response], in Lung (PMID 33711354)
- 5-quinoxalin-6-ylmethylenethiazolidine-2,4-dione promotes the reaction [the compound results in increased leukocyte migration involved in inflammatory response], in Lung (PMID 33711354)
- IC 87114 inhibits the reaction [the compound results in increased leukocyte migration involved in inflammatory response], in Lung (PMID 33711354)
- N-(1-(7-fluoro-2-(pyridin-2-yl)quinolin-3-yl)ethyl)-9H-purin-6-amine inhibits the reaction [the compound results in increased leukocyte migration involved in inflammatory response], in Lung (PMID 33711354)
- the compound results in increased leukocyte migration involved in inflammatory response, in Ear Auricle, Dermis (PMID 28826779)
- the compound results in increased leukocyte migration involved in inflammatory response, in Lung (PMID 33711354)
- FPS-ZM1 inhibits the reaction [the compound results in decreased macrophage chemotaxis], in Lung (PMID 33075463)
- pyrazolanthrone inhibits the reaction [the compound results in decreased macrophage chemotaxis], in Lung (PMID 33075463)
- the compound results in decreased macrophage chemotaxis, in Lung (PMID 33075463)
- FPS-ZM1 inhibits the reaction [the compound results in increased negative regulation of protein localization to cell periphery], in Lung, Epithelium (PMID 33075463)
- FPS-ZM1 inhibits the reaction [[the compound results in increased negative regulation of protein localization to cell periphery] which affects the localization of CTNNB1 protein], in Lung, Epithelium (PMID 33075463)
- pyrazolanthrone inhibits the reaction [the compound results in increased negative regulation of protein localization to cell periphery], in Lung, Epithelium (PMID 33075463)
- pyrazolanthrone inhibits the reaction [[the compound results in increased negative regulation of protein localization to cell periphery] which affects the localization of CTNNB1 protein], in Lung, Epithelium (PMID 33075463)
- the compound results in increased negative regulation of protein localization to cell periphery, in Lung, Epithelium (PMID 33075463)
- [the compound results in increased negative regulation of protein localization to cell periphery] which affects the localization of CTNNB1 protein, in Lung, Epithelium (PMID 33075463)
- the compound results in increased neutrophil activation involved in immune response, in Lung, Neutrophils (PMID 31070765)
- 2-(1,3-dimethyl-2,6-dioxo-1,2,3,6-tetrahydro-7H-purin-7-yl)-N-(4-isopropylphenyl)acetamide inhibits the reaction [the compound results in increased neutrophil extravasation], in Lung, Neutrophils (PMID 30517707)
- GSK2193874 inhibits the reaction [the compound results in increased neutrophil extravasation], in Lung, Neutrophils (PMID 30517707)
- the compound results in increased neutrophil extravasation, in Lung, Neutrophils (PMID 30517707)
- 5-(5-(4-fluoro-2-hydroxyphenyl)furan-2-ylmethylene)thiazolidine-2,4-dione promotes the reaction [the compound results in increased neutrophil migration], in Lung (PMID 33711354)
- 5-quinoxalin-6-ylmethylenethiazolidine-2,4-dione promotes the reaction [the compound results in increased neutrophil migration], in Lung (PMID 33711354)
- AG 1879 inhibits the reaction [the compound results in increased neutrophil migration], in Lung (PMID 30261222)
- FPS-ZM1 inhibits the reaction [the compound results in increased neutrophil migration], in Lung (PMID 30261222)
- IC 87114 inhibits the reaction [the compound results in increased neutrophil migration], in Lung (PMID 33711354)
- N-(1-(7-fluoro-2-(pyridin-2-yl)quinolin-3-yl)ethyl)-9H-purin-6-amine inhibits the reaction [the compound results in increased neutrophil migration], in Lung (PMID 33711354)
- the compound results in increased neutrophil migration, in Lung (PMID 30261222, 33711354)
- the compound results in increased positive regulation of cell population proliferation, in Lymph Nodes (PMID 28826779)
- Estradiol promotes the reaction [the compound results in increased positive regulation of cellular extravasation], in Ear, Skin, Leukocytes (PMID 30017638)
- Methoxychlor promotes the reaction [the compound results in increased positive regulation of cellular extravasation], in Ear, Skin, Leukocytes (PMID 30017638)
- the compound results in increased positive regulation of cellular extravasation, in Ear, Skin, Leukocytes (PMID 30017638)
- belnacasan inhibits the reaction [the compound results in increased positive regulation of cytokine production involved in inflammatory response], in Lung (PMID 31070765)
- bisphenol A promotes the reaction [the compound results in increased positive regulation of cytokine production involved in inflammatory response], in Lung (PMID 29846729)
- L 709049 inhibits the reaction [the compound results in increased positive regulation of cytokine production involved in inflammatory response], in Lung (PMID 31070765)
- N-(1,2,3,5,6,7-hexahydro-S-indacen-4-ylcarbamoyl)-4-(2-hydroxy-2-propanyl)-2-furansulfonamide inhibits the reaction [the compound results in increased positive regulation of cytokine production involved in inflammatory response], in Lung (PMID 31070765)
- the compound results in increased positive regulation of cytokine production involved in inflammatory response, in Lung, Lymphocytes (PMID 28329851)
- the compound results in increased positive regulation of cytokine production involved in inflammatory response, in Lung (PMID 29846729, 31070765)
- TSLP protein alternative form inhibits the reaction [the compound results in increased positive regulation of cytokine production involved in inflammatory response], in Lung, Lymphocytes (PMID 28329851)
- 2-(4-morpholinyl)-8-phenyl-4H-1-benzopyran-4-one inhibits the reaction [the compound results in increased positive regulation of eosinophil extravasation], in Bronchi (PMID 25929181)
- FPS-ZM1 inhibits the reaction [the compound results in increased positive regulation of eosinophil extravasation], in Lung (PMID 33075463)
- pyrazolanthrone inhibits the reaction [the compound results in increased positive regulation of eosinophil extravasation], in Lung (PMID 33075463)
- the compound results in increased positive regulation of eosinophil extravasation, in Bronchi (PMID 25929181)
- the compound results in increased positive regulation of eosinophil extravasation, in Lung (PMID 33075463)
- the compound results in increased positive regulation of eosinophil migration, in Bronchi, Eosinophils (PMID 31577921)
- TSLP protein affects the reaction [the compound results in increased positive regulation of eosinophil migration], in Bronchi, Eosinophils (PMID 31577921)
- FPS-ZM1 inhibits the reaction [the compound results in increased positive regulation of lymphocyte chemotaxis], in Lung (PMID 33075463)
- pyrazolanthrone inhibits the reaction [the compound results in increased positive regulation of lymphocyte chemotaxis], in Lung (PMID 33075463)
- the compound results in increased positive regulation of lymphocyte chemotaxis, in Lung (PMID 33075463)
- 2-(4-morpholinyl)-8-phenyl-4H-1-benzopyran-4-one inhibits the reaction [the compound results in decreased positive regulation of macrophage chemotaxis], in Bronchi (PMID 25929181)
- the compound results in decreased positive regulation of macrophage chemotaxis, in Bronchi (PMID 25929181)
- 4,4',4''-(4-propyl-((1)H)-pyrazole-1,3,5-triyl) tris-phenol promotes the reaction [the compound results in increased positive regulation of myeloid dendritic cell chemotaxis], in Ear, Skin (PMID 30017638)
- Estradiol promotes the reaction [the compound results in increased positive regulation of myeloid dendritic cell chemotaxis], in Ear, Skin (PMID 30017638)
- Methoxychlor promotes the reaction [the compound results in increased positive regulation of myeloid dendritic cell chemotaxis], in Ear, Skin (PMID 30017638)
- the compound results in increased positive regulation of myeloid dendritic cell chemotaxis, in Ear, Skin (PMID 30017638)
- the compound results in increased positive regulation of neutrophil chemotaxis, in Lung, Neutrophils (PMID 31070765)
- 2-(4-morpholinyl)-8-phenyl-4H-1-benzopyran-4-one inhibits the reaction [the compound results in increased positive regulation of neutrophil extravasation], in Bronchi (PMID 25929181)
- FPS-ZM1 inhibits the reaction [the compound results in increased positive regulation of neutrophil extravasation], in Lung (PMID 33075463)
- pyrazolanthrone inhibits the reaction [the compound results in increased positive regulation of neutrophil extravasation], in Lung (PMID 33075463)
- the compound results in increased positive regulation of neutrophil extravasation, in Bronchi (PMID 25929181)
- the compound results in increased positive regulation of neutrophil extravasation, in Lung, Neutrophils (PMID 31070765)
- the compound results in increased positive regulation of neutrophil extravasation, in Lung (PMID 33075463)
- the compound results in increased positive regulation of neutrophil migration, in Bronchi, Neutrophils (PMID 31577921)
- TSLP protein affects the reaction [the compound results in increased positive regulation of neutrophil migration], in Bronchi, Neutrophils (PMID 31577921)
- FPS-ZM1 inhibits the reaction [the compound results in increased positive regulation of protein localization to nucleus], in Lung, Epithelium (PMID 33075463)
- FPS-ZM1 inhibits the reaction [[the compound results in increased positive regulation of protein localization to nucleus] which affects the localization of CTNNB1 protein], in Lung, Epithelium (PMID 33075463)
- pyrazolanthrone inhibits the reaction [the compound results in increased positive regulation of protein localization to nucleus], in Lung, Epithelium (PMID 33075463)
- pyrazolanthrone inhibits the reaction [[the compound results in increased positive regulation of protein localization to nucleus] which affects the localization of CTNNB1 protein], in Lung, Epithelium (PMID 33075463)
- the compound results in increased positive regulation of protein localization to nucleus, in Lung, Epithelium (PMID 33075463)
- [the compound results in increased positive regulation of protein localization to nucleus] which affects the localization of CTNNB1 protein, in Lung, Epithelium (PMID 33075463)
- the compound results in increased positive regulation of response to drug, in Lung (PMID 31071364)
- [the compound results in increased positive regulation of response to drug] which results in increased susceptibility to Methacholine Chloride, in Lung (PMID 31071364)
- FPS-ZM1 inhibits the reaction [the compound promotes the reaction [Methacholine Chloride results in increased positive regulation of smooth muscle contraction]], in Bronchi (PMID 33075463)
- pyrazolanthrone inhibits the reaction [the compound promotes the reaction [Methacholine Chloride results in increased positive regulation of smooth muscle contraction]], in Bronchi (PMID 33075463)
- the compound promotes the reaction [Methacholine Chloride results in increased positive regulation of smooth muscle contraction], in Bronchi (PMID 33075463)
- N-(1,2,3,5,6,7-hexahydro-S-indacen-4-ylcarbamoyl)-4-(2-hydroxy-2-propanyl)-2-furansulfonamide inhibits the reaction [the compound results in increased positive regulation of T-helper 17 type immune response], in Lung, Th17 Cells (PMID 31070765)
- the compound results in increased positive regulation of T-helper 17 type immune response, in Lung, Th17 Cells (PMID 31070765)
- the compound results in increased positive regulation of T-helper 1 type immune response, in Lung (PMID 31071364)
- 2-(1,3-dimethyl-2,6-dioxo-1,2,3,6-tetrahydro-7H-purin-7-yl)-N-(4-isopropylphenyl)acetamide inhibits the reaction [the compound results in increased positive regulation of T-helper 2 cell cytokine production], in Lung (PMID 30517707)
- belnacasan inhibits the reaction [the compound results in increased positive regulation of T-helper 2 cell cytokine production], in Lung, Th2 Cells (PMID 31070765)
- GSK2193874 inhibits the reaction [the compound results in increased positive regulation of T-helper 2 cell cytokine production], in Lung (PMID 30517707)
- L 709049 inhibits the reaction [the compound results in increased positive regulation of T-helper 2 cell cytokine production], in Lung, Th2 Cells (PMID 31070765)
- N-(1,2,3,5,6,7-hexahydro-S-indacen-4-ylcarbamoyl)-4-(2-hydroxy-2-propanyl)-2-furansulfonamide inhibits the reaction [the compound results in increased positive regulation of T-helper 2 cell cytokine production], in Lung, Th2 Cells (PMID 31070765)
- the compound results in increased positive regulation of T-helper 2 cell cytokine production, in Lung (PMID 30517707)
- the compound results in increased positive regulation of T-helper 2 cell cytokine production, in Lung, Th2 Cells (PMID 31070765)
- the compound results in increased positive regulation of type 2 immune response, in Lung (PMID 31071364)
- the compound affects regulation of CD4-positive, CD25-positive, alpha-beta regulatory T cell differentiation involved in immune response, in Ear, Lymph Nodes (PMID 27103660)
- IC 87114 inhibits the reaction [[the compound results in increased response to chemical] which results in increased susceptibility to Methacholine Chloride], in Lung (PMID 33711354)
- N-(1-(7-fluoro-2-(pyridin-2-yl)quinolin-3-yl)ethyl)-9H-purin-6-amine inhibits the reaction [[the compound results in increased response to chemical] which results in increased susceptibility to Methacholine Chloride], in Lung (PMID 33711354)
- the compound results in increased response to chemical, in Lung (PMID 33711354)
- [the compound results in increased response to chemical] which results in increased susceptibility to Methacholine Chloride, in Lung (PMID 33711354)
- the compound results in increased skin epidermis development, in Ear Auricle, Epidermis (PMID 28826779)

Compound: Toluene 2,4-Diisocyanate (MeSH D014051)
